Organism: Homo sapiens

Causal relations, from stimulus to outcome:
1. NOTCH1 (Neurogenic locus notch homolog protein 1) is a component of RBPJ/NOTCH (complex) [nuclear factor].
  Evidence (PMID 7566092; Homo sapiens): Here we show that activated forms of mNotch associate with the human analogue of Su(H), KBF2/RBP-Jk and act as transcriptional activators through the KBF2-binding sites of the HES-1 promoter.
2. all-trans-retinoic acid (small molecule) [nuclear factor] up-regulates the activity of RARB [nuclear factor] by chemical activation.
  Evidence (PMID 19058965; Chlorocebus aethiops, COS-7 cell): Tazarotene and its analogue 8 are RAR-β,γ selective acetylenic retinoids, whereas analogue 9 is very active on the three subtypes.
3. all-trans-retinoic acid (small molecule) [nuclear factor] up-regulates the activity of RARA [nuclear factor] by chemical activation.
  Evidence (PMID 19058965; Chlorocebus aethiops, COS-7 cell): Tazarotene and its analogue 8 are RAR-β,γ selective acetylenic retinoids, whereas analogue 9 is very active on the three subtypes.
4. all-trans-retinoic acid (small molecule) [nuclear factor] up-regulates the activity of RARG [nuclear factor] by chemical activation.
  Evidence (PMID 19058965; Chlorocebus aethiops, COS-7 cell): Tazarotene and its analogue 8 are RAR-β,γ selective acetylenic retinoids, whereas analogue 9 is very active on the three subtypes.
5. RARA (Retinoic acid receptor alpha) [nuclear factor] up-regulates RXRA [nuclear factor] by binding.
  Evidence (PMID 1310351; Homo sapiens): Here we report that the transcriptional activity of rar and rxr can be reciprocally modulated by direct interactions between the two proteins
6. RARB (Retinoic acid receptor beta) [nuclear factor] up-regulates RXRA [nuclear factor] by binding.
  Evidence (PMID 1310351; Homo sapiens): Here we report that the transcriptional activity of rar and rxr can be reciprocally modulated by direct interactions between the two proteins.
7. RARG (Retinoic acid receptor gamma) [nuclear factor] up-regulates RXRA [nuclear factor] by binding.
  Evidence (PMID 1310351; Homo sapiens): Here we report that the transcriptional activity of rar and rxr can be reciprocally modulated by direct interactions between the two proteins.
8. RXRA (Retinoic acid receptor RXR-alpha) [nuclear factor] down-regulates CTNNB1 by binding.
  Evidence (PMID 12771132; Homo sapiens): Rxr agonists still inactivated endogenous beta-catenin via rxr alpha.
9. CTNNB1 (Catenin beta-1) up-regulates Proliferation (phenotype) (indirect).
  Evidence (PMID 18697834; Homo sapiens): we showed that β-catenin, a key component of the canonical Wnt-signalling cascade, is present in quiescent satellite cells in the inactive form, but subsequently becomes activated following satellite-cell activation. This observation suggests that the proliferation initiated by the Wnt-signalling cascade does not have to rely on transcription of β-catenin, but rather on activation of this protein, which is already present within the quiescent satellite cells.
10. CTNNB1 up-regulates NOTCH1 by binding.
  Evidence (PMID 19000719; Mus musculus, C2C12 cell; Through Armadillo repeat domain): Beta-catenin can regulate the level and transcriptional activity of the notch1 and notch1 intracellular domain (nicd). The in vivo and in vitro results demonstrate that beta-catenin binds with notch1 and nicd, for which its armadillo repeat domain is essential.
11. RBPJ/NOTCH (complex: NOTCH1, RBPJ, NOTCH) [nuclear factor] increases the expression of HES1 [nuclear factor] by transcriptional regulation.
  Evidence (PMID 7566092; Homo sapiens): Here we show that activated forms of mNotch associate with the human analogue of Su(H), KBF2/RBP-J kappa (refs 8,9) and act as transcriptional activators through the KBF2-binding sites of the HES-1 promoter.
12. HES1 (Transcription factor HES-1) [nuclear factor] represses the expression of ASCL1 [nuclear factor] by transcriptional regulation (indirect).
  Evidence (PMID 11054669; Homo sapiens, neuroblastoma cell): Our data show that functional sympathetic neuronal differentiation of neuroblastoma cells is associated with transient activation of HES-1 and down-regulation of HASH-1 expression.
13. HES1 [nuclear factor] represses the expression of NEUROG2 by transcriptional regulation (indirect).
  Evidence (PMID 30030829; Mus musculus, neuron): The basic-helixloop-helix factors HES1 and HES5 repress the expression of the proneural genes (Ascl1, Atoh1, Neurog1 and Neurog2) and thereby inhibit NSCs differentiation and neuron production
14. HES1 [nuclear factor] represses the expression of NEUROG1 by transcriptional regulation (indirect).
  Evidence (PMID 30030829; Mus musculus, neuron): The basic-helixloop-helix factors HES1 and HES5 repress the expression of the proneural genes (Ascl1, Atoh1, Neurog1 and Neurog2) and thereby inhibit NSCs differentiation and neuron production
15. NEUROG1 (Neurogenin-1) up-regulates Neurogenesis (phenotype) (indirect).
  Evidence (PMID 18400164; Mus musculus, neuron, brain): While the mechanisms by which Ngn2 promotes neurogenesis have been characterized, little is known about how Ngn2 confers neuronal cell-type identity during spinal cord development. Ngn1 and Ngn2, two mammalian orthologs of the Drosophila proneural bHLH gene atonal, are expressed in overlapping patterns throughout the developing nervous system and act as important regulators of developmental neurogenesis
16. NEUROG2 (Neurogenin-2) up-regulates Neurogenesis (phenotype) (indirect).
  Evidence (PMID 18400164; Mus musculus, neuron, brain): While the mechanisms by which Ngn2 promotes neurogenesis have been characterized, little is known about how Ngn2 confers neuronal cell-type identity during spinal cord development. Ngn1 and Ngn2, two mammalian orthologs of the Drosophila proneural bHLH gene atonal, are expressed in overlapping patterns throughout the developing nervous system and act as important regulators of developmental neurogenesis
17. ASCL1 (Achaete-scute homolog 1) [nuclear factor] up-regulates Neurogenesis (phenotype) (indirect).
  Evidence (PMID 24243019; Mus musculus, neuron, brain): Here we reveal a hierarchical mechanism in the direct conversion of fibroblasts into induced neuronal (iN) cells mediated by the transcription factors Ascl1 Accordingly, Ascl1-mutant mice show severe defects in neurogenesis

Genes: ASCL1, CTNNB1, HES1, NEUROG1, NEUROG2, NOTCH1, NOTCH2, NOTCH3, NOTCH4, RARA, RARB, RARG, RBPJ, RXRA

Pathway: Retinoic acid Signaling
SIGNOR pathway: SIGNOR-RAS

Retinoic Acid (RA) promotes neurogenesis by regulating the switch between proliferation and differentiation. RA binds to retinoic acid receptors (e.g. RARA, RARB and RARG) which in turn bind and activate coreceptor RXRA. RXRA downstream effects include inhibition of proliferation, inhibition of NOTCH and the restoring of expression of neurogenic genes such as NEUROG1 and NEUROG2.